# GAST
Organism: Homo sapiens
Protein name: Gastrin

Receptors in cell-cell communication lists:
1. CCKBR (Gastrin/cholecystokinin type B receptor): listed by Baccin 2019 (via LIANA), CellPhoneDB (via LIANA), CellPhoneDB v5, CellTalkDB, Cellinker (via LIANA), ConnectomeDB2025, EMBRACE (via LIANA), Guide to Pharmacology (via LIANA), ICELLNET (via LIANA), ICELLNET v2, LIANA consensus, LRdb, NicheNet v1, NicheNet v2, OmniPath ligrecextra, Qiao 2014, Ramilowski 2015, connectomeDB2020, iTALK; Signaling by Gastrin; ligand-receptor; secreted ligand; literature supported; stimulation; PMID 8349705, 7681836, 35672283, 34556863, 8824290, 10368033
2. CCKAR (Cholecystokinin receptor type A): listed by CellPhoneDB v5, NicheNet v1, NicheNet v2, OmniPath ligrecextra; Signaling by Gastrin; ligand-receptor
3. ADGRG1 (Adhesion G protein-coupled receptor G1): listed by CellChatDB v2, CellPhoneDB v5, OmniPath ligrecextra; ADGRG signalling; cell-cell contact; Signaling by Gastrin; ligand-receptor; PMID 31462748
4. GPR152 (Probable G protein-coupled receptor 152): listed by CellPhoneDB (via LIANA), LIANA consensus
5. KIR2DL3 (Killer cell immunoglobulin-like receptor 2DL3): listed by CellPhoneDB (via LIANA), LIANA consensus
6. ADRA1A (Alpha-1A adrenergic receptor): listed by NicheNet v1; predicted
7. ADRA1B (Alpha-1B adrenergic receptor): listed by NicheNet v1; predicted
8. ADRA1D (Alpha-1D adrenergic receptor): listed by NicheNet v1; predicted
9. AGTR1 (Type-1 angiotensin II receptor): listed by NicheNet v1; predicted
10. AVPR1A (Vasopressin V1a receptor): listed by NicheNet v1; predicted
11. AVPR1B (Vasopressin V1b receptor): listed by NicheNet v1; predicted
12. BDKRB1 (B1 bradykinin receptor): listed by NicheNet v1; predicted
13. BDKRB2 (B2 bradykinin receptor): listed by NicheNet v1; predicted
14. CASR (Extracellular calcium-sensing receptor): listed by NicheNet v1; predicted
15. CHRM1 (Muscarinic acetylcholine receptor M1): listed by NicheNet v1; predicted
16. CHRM3 (Muscarinic acetylcholine receptor M3): listed by NicheNet v1; predicted
17. CHRM5 (Muscarinic acetylcholine receptor M5): listed by NicheNet v1; predicted
18. CYSLTR1 (Cysteinyl leukotriene receptor 1): listed by NicheNet v1; predicted
19. CYSLTR2 (Cysteinyl leukotriene receptor 2): listed by NicheNet v1; predicted
20. EDNRA (Endothelin-1 receptor): listed by NicheNet v1; predicted
21. EDNRB (Endothelin receptor type B): listed by NicheNet v1; predicted
22. F2R (Proteinase-activated receptor 1): listed by NicheNet v1; predicted
23. F2RL1 (Proteinase-activated receptor 2): listed by NicheNet v1; predicted
24. F2RL2 (Proteinase-activated receptor 3): listed by NicheNet v1; predicted
25. F2RL3 (Proteinase-activated receptor 4): listed by NicheNet v1; predicted
26. FFAR1 (Free fatty acid receptor 1): listed by NicheNet v1; predicted
27. FFAR2 (Free fatty acid receptor 2): listed by NicheNet v1; predicted
28. FFAR3 (Free fatty acid receptor 3): listed by NicheNet v1; predicted
29. FPR2 (N-formyl peptide receptor 2): listed by NicheNet v1; predicted
30. GCGR (Glucagon receptor): listed by NicheNet v1; predicted
31. GHSR (Growth hormone secretagogue receptor type 1): listed by NicheNet v1; predicted
32. GNRHR (Gonadotropin-releasing hormone receptor): listed by NicheNet v1; predicted
33. GPR132 (Probable G protein-coupled receptor 132): listed by NicheNet v1; predicted
34. GPR17 (Uracil nucleotide/cysteinyl leukotriene receptor): listed by NicheNet v1; predicted
35. GPR4 (G protein-coupled receptor 4): listed by NicheNet v1; predicted
36. GPR65 (G protein-coupled receptor 65): listed by NicheNet v1; predicted
37. GPR68 (G protein-coupled receptor 68): listed by NicheNet v1; predicted
38. GPRC6A (G protein-coupled receptor family C group 6 member A): listed by NicheNet v1; predicted
39. GRM1 (Metabotropic glutamate receptor 1): listed by NicheNet v1; predicted
40. GRM5 (Metabotropic glutamate receptor 5): listed by NicheNet v1; predicted
41. GRPR (Gastrin-releasing peptide receptor): listed by NicheNet v1; predicted
42. HCRTR1 (Orexin/Hypocretin receptor type 1): listed by NicheNet v1; predicted
43. HCRTR2 (Orexin receptor type 2): listed by NicheNet v1; predicted
44. HRH1 (Histamine H1 receptor): listed by NicheNet v1; predicted
45. HTR2A (5-hydroxytryptamine receptor 2A): listed by NicheNet v1; predicted
46. HTR2B (5-hydroxytryptamine receptor 2B): listed by NicheNet v1; predicted
47. HTR2C (5-hydroxytryptamine receptor 2C): listed by NicheNet v1; predicted
48. KISS1R (KiSS-1 receptor): listed by NicheNet v1; predicted
49. LPAR1 (Lysophosphatidic acid receptor 1): listed by NicheNet v1; predicted
50. LPAR2 (Lysophosphatidic acid receptor 2): listed by NicheNet v1; predicted
51. LPAR3 (Lysophosphatidic acid receptor 3): listed by NicheNet v1; predicted
52. LPAR4 (Lysophosphatidic acid receptor 4): listed by NicheNet v1; predicted
53. LPAR5 (Lysophosphatidic acid receptor 5): listed by NicheNet v1; predicted
54. LPAR6 (Lysophosphatidic acid receptor 6): listed by NicheNet v1; predicted
55. LTB4R (Leukotriene B4 receptor 1): listed by NicheNet v1; predicted
56. LTB4R2 (Leukotriene B4 receptor 2): listed by NicheNet v1; predicted
57. MCHR1 (Melanin-concentrating hormone receptor 1): listed by NicheNet v1; predicted
58. NMBR (Neuromedin-B receptor): listed by NicheNet v1; predicted
59. NMUR1 (Neuromedin-U receptor 1): listed by NicheNet v1; predicted
60. NMUR2 (Neuromedin-U receptor 2): listed by NicheNet v1; predicted
61. NPFFR1 (Neuropeptide FF receptor 1): listed by NicheNet v1; predicted
62. NPFFR2 (Neuropeptide FF receptor 2): listed by NicheNet v1; predicted
63. NPSR1 (Neuropeptide S receptor): listed by NicheNet v1; predicted
64. NTSR1 (Neurotensin receptor type 1): listed by NicheNet v1; predicted
65. NTSR2 (Neurotensin receptor type 2): listed by NicheNet v1; predicted
66. OPN4 (Melanopsin): listed by NicheNet v1; predicted
67. OXTR (Oxytocin receptor): listed by NicheNet v1; predicted
68. P2RY1 (P2Y purinoceptor 1): listed by NicheNet v1; predicted
69. P2RY10 (Putative P2Y purinoceptor 10): listed by NicheNet v1; predicted
70. P2RY2 (P2Y purinoceptor 2): listed by NicheNet v1; predicted
71. P2RY6 (P2Y purinoceptor 6): listed by NicheNet v1; predicted
72. PROKR1 (Prokineticin receptor 1): listed by NicheNet v1; predicted
73. PROKR2 (Prokineticin receptor 2): listed by NicheNet v1; predicted
74. PTAFR (Platelet-activating factor receptor): listed by NicheNet v1; predicted
75. PTGER1 (Prostaglandin E2 receptor EP1 subtype): listed by NicheNet v1; predicted
76. PTGFR (Prostaglandin F2-alpha receptor): listed by NicheNet v1; predicted
77. QRFPR (Pyroglutamylated RF-amide peptide receptor): listed by NicheNet v1; predicted
78. TACR1 (Substance-P receptor): listed by NicheNet v1; predicted
79. TACR2 (Substance-K receptor): listed by NicheNet v1; predicted
80. TACR3 (Neuromedin-K receptor): listed by NicheNet v1; predicted
81. TBXA2R (Thromboxane A2 receptor): listed by NicheNet v1; predicted
82. TRHR (Thyrotropin-releasing hormone receptor): listed by NicheNet v1; predicted
83. UTS2R (Urotensin-2 receptor): listed by NicheNet v1; predicted
84. XCR1 (Chemokine XC receptor 1): listed by NicheNet v1; predicted